Pathway: L-threonine biosynthesis
Organism: Sulfolobus acidocaldarius (strain ATCC 33909 / DSM 639 / JCM 8929 / NBRC 15157 / NCIMB 11770)

Class: Amino-acid biosynthesis

Sub-pathway: L-threonine from L-aspartate
Step 4 of 5: Homoserine kinase, gene thrB (Saci_0972), UniProt Q4JA46, EC 2.7.1.39
  L-homoserine + ATP = O-phospho-L-homoserine + ADP + H(+) [RHEA:13985]
  Location: Cytoplasm
  Function: Catalyzes the ATP-dependent phosphorylation of L-homoserine to L-homoserine phosphate.
  Evidence for the pathway: by sequence model
